Organisms with evidence: Escherichia coli str. K-12 substr. MG1655, Methanocaldococcus jannaschii, Leptospira interrogans serovar Lai str. 56601, Mycosarcoma maydis, Saccharomyces cerevisiae, Arabidopsis thaliana, Nostoc punctiforme PCC 73102, Methanococcus aeolicus, Pseudomonas aeruginosa
Source: MetaCyc

Reaction steps:
1. acetyl-CoA + 3-methyl-2-oxobutanoate + H2O => (2S)-2-isopropylmalate + coenzyme A + H+ (EC 2.3.3.13)
   enzyme: 2-isopropylmalate synthase [Escherichia coli], encoded by leuA (b0074); inhibited by L-leucine; located in cytosol
2. (2S)-2-isopropylmalate <=> 2-isopropylmaleate + H2O (EC 4.2.1.33)
   enzyme: (2S)-2-isopropylmalate hydro-lyase (2-isopropylmaleate-forming) [Methanocaldococcus jannaschii], encoded by leuC (MJ0499) + leuD (MJ1277); cofactors: a [4Fe-4S] iron-sulfur cluster
   enzyme: (2S)-2-isopropylmalate hydro-lyase (2-isopropylmaleate-forming) [Leptospira interrogans], encoded by leuC (LA_2095) + leuD (LA_2096)
   enzyme: 3-isopropylmalate dehydratase [Ustilago maydis], encoded by leu1 (UMAG_06010)
3. 2-isopropylmaleate + H2O <=> (2R,3S)-3-isopropylmalate (EC 4.2.1.33)
   enzyme: (2R,3S)-3-isopropylmalate hydro-lyase (2-isopropylmaleate-forming) [Leptospira interrogans], encoded by leuC (LA_2095) + leuD (LA_2096)
   enzyme: (2R,3S)-3-isopropylmalate hydro-lyase (2-isopropylmaleate-forming) [Methanocaldococcus jannaschii], encoded by leuC (MJ0499) + leuD (MJ1277)
4. (2R,3S)-3-isopropylmalate + NAD+ => (2S)-2-isopropyl-3-oxosuccinate + NADH + H+ (EC 1.1.1.85)
   enzyme: 3-isopropylmalate dehydrogenase (decarboxylating) [Escherichia coli], encoded by dmlA (b1800); located in cytosol
   enzyme: 3-isopropylmalate dehydrogenase [Escherichia coli], encoded by leuB (b0073); cofactors: Mg2+, Mn2+; located in cytosol
   enzyme: D-malate/3-isopropylmalate dehydrogenase (decarboxylating) [Saccharomyces cerevisiae], encoded by LEU2 (YCL018W)
   enzyme: D-malate/3-isopropylmalate dehydrogenase (decarboxylating) [Arabidopsis thaliana], encoded by IMDH3 (At5g14200); located in chloroplast
   enzyme: D-malate/3-isopropylmalate dehydrogenase (decarboxylating) [Leptospira interrogans], encoded by leuB (LA_2152)
   enzyme: D-malate/3-isopropylmalate dehydrogenase (decarboxylating) [Methanocaldococcus jannaschii], encoded by MJ0720
   enzyme: D-malate/3-isopropylmalate dehydrogenase (decarboxylating) [Nostoc punctiforme], encoded by hphB (B2J8P1)
5. H+ + (2S)-2-isopropyl-3-oxosuccinate => 4-methyl-2-oxopentanoate + CO2 (spontaneous)
   enzyme: 3-isopropylmalate dehydrogenase [Saccharomyces cerevisiae], encoded by LEU2 (YCL018W)
   enzyme: 3-isopropylmalate dehydrogenase 1, chloroplastic [Arabidopsis thaliana], encoded by IMDH3 (At5g14200); located in chloroplast
   enzyme: 3-isopropylmalate dehydrogenase [Leptospira interrogans], encoded by leuB (LA_2152)
   enzyme: 3-isopropylmalate/3-methylmalate dehydrogenase [Methanocaldococcus jannaschii], encoded by MJ0720
   enzyme: enzyme [Nostoc punctiforme], encoded by hphB (B2J8P1)
   enzyme: D-malate dehydrogenase [decarboxylating] [Escherichia coli], encoded by dmlA (b1800); located in cytosol
   enzyme: 3-isopropylmalate dehydrogenase [Escherichia coli], encoded by leuB (b0073); located in cytosol
6. L-glutamate + 4-methyl-2-oxopentanoate <=> L-leucine + 2-oxoglutarate (EC 2.6.1.6, 2.6.1.42)
   enzyme: L-leucine:2-oxoglutarate aminotransferase [Methanococcus aeolicus], encoded by ilvE (A6UWA0)
   enzyme: L-leucine:2-oxoglutarate aminotransferase [Saccharomyces cerevisiae], encoded by BAT1 (YHR208W)
   enzyme: L-leucine:2-oxoglutarate aminotransferase [Pseudomonas aeruginosa], encoded by ilvE (PA5013)
   enzyme: leucine aminotransferase [Escherichia coli], encoded by tyrB (b4054); cofactors: pyridoxal 5'-phosphate; inhibited by L-tyrosine, 3-methyl-2-oxobutanoate, L-leucine; located in cytosol
   enzyme: L-leucine:2-oxoglutarate aminotransferase [Arabidopsis thaliana], encoded by TAA1 (At1g70560); located in cytoplasm
   enzyme: leucine transaminase [Escherichia coli], encoded by ilvE (b3770); cofactors: pyridoxal 5'-phosphate; located in cytosol

Genes (14): leuA, leuC, leuD, leu1, dmlA, leuB, LEU2, IMDH3, MJ0720, hphB, ilvE, BAT1, tyrB, TAA1

Pathway name: L-leucine biosynthesis

Identifier: LEUSYN-PWY
Pathway class: L-leucine Biosynthesis
Part of: superpathway of branched chain amino acid biosynthesis
Linked pathways: 3-methyl-2-oxobutanoate -> L-valine biosynthesis
Expected taxonomic range: Archaea; Bacteria; Fungi; Viridiplantae
